Candidate Homo sapiens genes, from OCR of the figure and alias matching: TDH, OGT, SIRT1

Caption: Metabolism Finely Regulates Chromatin Structure and Gene TranscriptionGlycolysis provides intermediates such as fructose-6-phosphate (Fructose 6-P), 3-phosphoglycerate (3-P-Glycerate), and pyruvate, which trigger the hexosamine biosynthetic pathway, the one-carbon cycle, and the TCA cycle, respectively. The hexosamine biosynthetic pathway generates uridine diphosphate N-acetylglucosamine (UDP-GlcNAc), an N-acetylglucosamine (GlcNAc) donor for addition of O-linked N-acetylglucosamine (O-GlcNAc) to histone proteins. The one-carbon cycle produces S-adenosylmethionine (SAM), a donor for methylation of both DNA and histone proteins. The TCA cycle generates α-ketoglutarate (αKG), the main cofactor for both the histone demethylases members of the Jumonji family (JHDM) and TET enzymes, involved in DNA methylation. In addition, the TCA cycle generates citrate, which is converted by ATP-citrate lyase (ACL) to acetyl-CoA, which acts as an acyl donor for histone acetylation. Acetyl-CoA can derive from either glycolysis or fatty acid oxidation. NAD+ is a main cofactor for SIRT1-mediated histone deacetylation. Intracellular NAD+ levels are determined by glycolysis and oxidative phosphorylation. SIRT1 catalyzes the NAD+-dependent deacetylation of target proteins, which are regulated by this reversible lysine modification. During deacetylation, NAD+ is converted to nicotinamide (NAM) and the ribose accepts the acetyl group from substrate to produce O-acetyl-ADP-ribose (OAADPr). Red dots, methyl groups; green dots, acetyl groups. ACL, ATP-citrate lyase; ADP, adenosine diphosphate; αKG, α-ketoglutarate; ATP, adenosine triphosphate; DNMT, DNA methyltransferase; FAD, flavin adenine dinucleotide; GlcNAc, N-acetylglucosamine; HAT, histone acetyltransferase; HCY, homocysteine; HMT, histone methyltransferase; JHDM, Jumonji domain-containing histone demethylase; NAD+, oxidized nicotinamide adenine dinucleotide; NADH, reduced nicotinamide adenine dinucleotide; NAM, nicotinamide; OAADPr, O-acetyl-ADP-ribose; O-GlcNAc, O-linked N-acetylglucosamine; OGT, O-linked β-N-acetylglucosamine transferase; SAH, S-adenosylhomocysteine; SAM, S-adenosylmethionine; SIRT1, sirtuin 1; TET, ten-eleven translocation methylcytosine dioxygenase; TDH, threonine dehydrogenase; THF, tetrahydrofolate.
Paper: Interplay between Metabolites and the Epigenome in Regulating Embryonic and Adult Stem Cell Potency and Maintenance. Alexandra Harvey, et al. Stem Cell Reports. 2019 Oct 8;13(4):573-589. PMC6830055, F1
Pathway figure: Interplay between Metabolites and the Epigenome in Regulating Embryonic and Adult Stem Cell Potency and Maintenance
